A drug group

## Class
  Neuropsychiatric agent
  DG01478  Dopamine antagonist
  DG01474  Dopamine D2-receptor antagonist
  DG03200  Antipsychotic agent
  DG03064  Atypical antipsychotic
  Anti-allergic agent
  DG01557  Histamine receptor antagonist
  DG01482  Histamine receptor H1 antagonist
  Metabolizing enzyme substrate
  DG01633  CYP3A/CYP3A4 substrate
  DG02913  CYP3A4 substrate

Name of this drug group: Quetiapine
KEGG drug group DG00899

## Members
  D08456  Quetiapine (INN)
  D00458  Quetiapine fumarate (JP19/USP)  <JP/US>

## Comment
  ATC code: N05AH04
